A compound

## Properties
* Formula: Na2HPO4
* Exact mass: 141.9408
* Mol weight: 141.9588

The compound described above: Dibasic sodium phosphate
KEGG compound C13558
Also called: Disodium phosphate

## Cross-references
* CAS: 7558-79-4
* PubChem: 853921
* ChEBI: 34683
* NIKKAJI: J44.051E
